Main mechanisms involved in the development of HCC
The mechanism of dysbiosis in alcoholic liver disease leading to liver cancer. Nahum Méndez-Sánchez, et al. Hepatoma Res. ;6:5. PMC7313221, F4

Main mechanisms involved in the development of HCC. A: chronic alcohol consumption increases the production of its main toxic metabolite acetaldehyde, favoring mitochondrial dysfunction and oxidative stress perpetuating liver injury. In the long run, this will generate a decreased function of TJ and AJ, interfering with the protective barrier of the intestine, developing a leaky gut. B: we can see how the bacterial overgrowth and translocation of its metabolites to the liver will increase liver injury and the recognition of PAMPs by specific TLRs such as TLR-4 binding with its ligand MYD88 and with the final activation of NF-κβ pathway with important repercussion for systemic inflammation and HCC development. ADH: alcohol dehydrogenase; MEOS: microsomal ethanol oxidizing system; ALDH: aldehyde dehydrogenase; DRP1: dynamin-related protein 1; CYP2E1: cytochrome P450 2E1; ROS: reactive oxygen species; TJ: tight junction proteins; AJ: adhesion junction proteins; PAMPs: pathogen-associated molecular patterns; TLR4: toll-like receptor-4; KCs: kupffer cells; HSCs: hepatic stellate cells; MYD88: myeloid differentiation primary response 88; JNK: c-Jun N-terminal kinase; MAPK: mitogen-activated protein kinase; IKK2: inhibitor of nuclear factor kappa-B kinase 2; NF-κβ: nuclear-factor κβ; TNF: tumor necrosis factor; TRAF-1: TNF receptor associated factor-1; TRAF-2: TNF receptor associated factor-2; HCC: hepatocellular carcinoma

Candidate Homo sapiens genes, from OCR of the figure and alias matching: TLR4, EOS, MYD88, CYP2E1, NDUFA13
Candidate Mus musculus genes, from OCR of the figure and alias matching: Tlr4, Myd88, Apk, Traf2, Cyp2e1
